4-O-{[(2R)-1-glycerylphospho](n)-(2R)-1-glycerylphospho}-N-acetyl-beta-D-mannosaminyl-(1->4)-N-acetyl-alpha-D-glucosaminyl undecaprenyl diphosphate (cpd43356) in ModelSEED biochemistry

Formed in:
- CDPglycerol + 4-O-[(2R)-glycerylphospho]-N-acetyl-beta-D-mannosaminyl-(1->4)-N-acetyl-alpha-D-glucosaminyl di-trans,octa-cis-undecaprenyl diphosphate <=> CMP + H+ + 4-O-{[(2R)-1-glycerylphospho](n)-(2R)-1-glycerylphospho}-N-acetyl-beta-D-mannosaminyl-(1->4)-N-acetyl-alpha-D-glucosaminyl undecaprenyl diphosphate (rxn48842)
Consumed in:
- UDP-glucose + 4-O-{[(2R)-1-glycerylphospho](n)-(2R)-1-glycerylphospho}-N-acetyl-beta-D-mannosaminyl-(1->4)-N-acetyl-alpha-D-glucosaminyl undecaprenyl diphosphate <=> UDP + H+ + 4-O-{[(2R)-2-alpha-D-glucosyl-1-glycerylphospho](n)-(2R)-1-glycerylphospho}-N-acetyl-beta-D-mannosaminyl-(1->4)-N-acetyl-alpha-D-glucosaminyl undecaprenyl diphosphate (rxn49015)